Relations of Homo sapiens CC2D1A in Comparative Toxicogenomics Database, through Pathway Commons
This database curates links between chemicals and genes. Its gene-to-gene pairs are inferred by rule, often only because both genes are linked to the same chemical, so the cited papers may not show a direct effect.

CC2D1A has its expression controlled by INS [PMID 28628672].
CC2D1A has its state changed by OGA.
CC2D1A is affected by 2-palmitoylglycerol [PMID 37199045]; 3-isobutyl-1-methyl-7H-xanthine [PMID 28628672]; Aflatoxin B2 alpha [PMID 30157460]; CH-223191 [PMID 29704546]; FR900359 [PMID 37730182]; Lactic Acid [PMID 30851411]; acrylamide [PMID 32763439]; aflatoxin B1 [PMID 30157460]; benzo[a]pyrene [PMID 30157460]; bisphenol F [PMID 28628672]; butanal [PMID 26079696]; cisplatin [PMID 27392435]; coumarin [PMID 35688186]; dexamethasone [PMID 28628672]; doxorubicin [PMID 29803840]; enzyme inhibitor [PMID 23301498]; indometacin [PMID 28628672]; ivermectin [PMID 32959892]; paracetamol [PMID 26690555]; sunitinib [PMID 31533062]; valproic acid [PMID 29154799].